Reaction: H2O + XLLG-beta-CNP <-> 2-Chloro-4-nitrophenol + XLLG (SABIO-RK)

Bacteroides ovatus: xyloglucan-specific endo-beta-1,4-glucanase (EC 3.2.1.151), BACOVA_02653 (A7LXT7). Source: A discrete genetic locus confers xyloglucan metabolism in select human gut Bacteroidetes (PMID 24463512).
  H2O + XLLG-beta-CNP => 2-Chloro-4-nitrophenol + XLLG; rate law Michaelis-Menten; recombinant; pH 6, 37 °C; concentration(unknown compound) 2e-07 to 2e-06 M, kcat 11.1 ± 1.13 s^-1, Km(XLLG-beta-CNP) 0.000145 ± 2.4e-06 M, kcat/Km(XLLG-beta-CNP) 7.65e+04 M^-1 s^-1, concentration(XLLG-beta-CNP) 0 to 0.00025 M